Organism: Pseudomonas aeruginosa PAO1
Location: Periplasmic
General function: alginic acid biosynthetic process, alginic acid biosynthetic process, response to stimulus

Protein: alginate-c5-mannuronan-epimerase AlgG (algG, PA3545)